Ortholog: galectin-13/14/16
KEGG ortholog K10096
Symbol: LGALS13_14_16

[Functional classification]
- KEGG Orthology (KO) > Brite Hierarchies > Protein families: signaling and cellular processes > Lectins
- Lectins > S-type lectins (Galectins)

[Genes in model organisms]
- Homo sapiens (human): LGALS16, LGALS13, LGALS14

[References]
- Than NG et al. Isolation and sequence analysis of a cDNA encoding human placental tissue protein 13 (PP13), a new lysophospholipase, homologue of human eosinophil Charcot-Leyden Crystal protein. Placenta 20:703-10 (1999) doi:10.1053/plac.1999.0436
